EC 1.14.13.223: 3-hydroxy-4-methyl-anthranilyl-[aryl-carrier protein] 5-monooxygenase

Reaction catalysed:
- 3-hydroxy-4-methylanthranilyl-[aryl-carrier protein] + NADH + O2 + H(+) = 3,5-dihydroxy-4-methylanthranilyl-[aryl-carrier protein] + NAD(+) + H2O
Comments:
- The enzyme, characterized from the bacterium Streptosporangium sibiricum, is involved in the biosynthesis of the antitumor antibiotic sibiromycin.
- The enzyme is not active with free 3-hydroxy-4-methylanthranilate.
Class: Oxidoreductases (EC 1.-.-.-) > Acting on paired donors, with incorporation or reduction of molecular oxygen. The oxygen incorporated need not be derived from O2 (EC 1.14.-.-) > With NADH or NADPH as one donor, and incorporation of one atom of oxygen (EC 1.14.13.-)
Rhea reactions: 3-hydroxy-4-methylanthranilyl-[aryl-carrier protein] + NADH + O2 + H(+) = 3,5-dihydroxy-4-methylanthranilyl-[aryl-carrier protein] + NAD(+) + H2O (RHEA:49716)
Cofactors recorded on its proteins: FAD (1)
Pathways recorded on its proteins:
- Antibiotic biosynthesis (1)

Swiss-Prot proteins (1 in 1 organisms):
- Streptosporangium sibiricum: sibG (C0LTM1)
